# Vi polysaccharide biosynthesis protein TviD
KEGG ortholog K22915
Symbol: tviD

Modules:
  Salmonella enterica pathogenicity signature, Vi antigen (M00857)

Functional classification:
  KEGG Orthology (KO) > Not Included in Pathway or Brite > Unclassified: metabolism > Glycan metabolism

References:
  Virlogeux I et al. Role of the viaB locus in synthesis, transport and expression of Salmonella typhi Vi antigen. Microbiology 141 ( Pt 12):3039-47 (1995) PMID:8574397
  Hashimoto Y et al. Complete nucleotide sequence and molecular characterization of ViaB region encoding Vi antigen in Salmonella typhi. J Bacteriol 175:4456-65 (1993) PMID:8331073
